PRB1 (SGD:S000000786)
GO-CAM causal activity model. Organism: Saccharomyces cerevisiae S288C.

Annotated activities:
- PRB1 acts in pexophagy [PMID 31332264]
- PRB1 acts in sporulation resulting in formation of a cellular spore [PMID 2674123]
- PRB1 acts in protein catabolic process in the vacuole [PMID 2674123]
- PRB1 has serine-type endopeptidase activity [PMID 385314]
Other statements:
- PRB1 (located in fungal-type vacuole lumen) [PMID 9529893]
- PRB1 (located in fungal-type vacuole) [PMID 2674123]